Mouse Ap3b1 PMID:23748140
Organism: Mus musculus
Type: Gene Ontology causal activity model

Activities:
1. activity of Ap3b1 [mutant phenotype: PMID 23748140]
   is causally upstream of or within granulocyte differentiation [mutant phenotype: PMID 23748140]

2. activity of Ap3b1 [mutant phenotype: PMID 23748140]
   is causally upstream of or within homeostasis of number of cells [mutant phenotype: PMID 23748140]

3. activity of Ap3b1 [mutant phenotype: PMID 23748140]
   is causally upstream of or within hematopoietic progenitor cell differentiation [mutant phenotype: PMID 23748140]

4. activity of Ap3b1 [mutant phenotype: PMID 23748140]
   is causally upstream of or within neutrophil differentiation [mutant phenotype: PMID 23748140]

Gene products: Ap3b1